Ankrd37 (MGI:MGI:3603344)
Organism: Mus musculus
Type: Gene Ontology causal activity model

Annotated activities:
- Ankrd37 has no recorded biological process [no data found: GO_REF:0000015]
- Ankrd37 has protein binding; input Fem1b [physical interaction: PMID 21723927]
Other statements:
- Ankrd37 (located in cytoplasm (part of seminiferous tubule; part of spermatid)) [direct assay: PMID 21723927]
- Ankrd37 (located in nucleus (part of sperm; part of epididymis)) [direct assay: PMID 21723927]
- Ankrd37 (located in nucleus (part of sperm; part of seminiferous tubule)) [direct assay: PMID 21723927]